Pathway figure: Cardioprotection in ischaemia–reperfusion injury: novel mechanisms and clinical translation
Paper: Cardioprotection in ischaemia–reperfusion injury: novel mechanisms and clinical translation. Francisco Altamirano, et al. J Physiol. 2015 Sep 1;593(Pt 17):3773-3788. PMC4575567, F1

Caption: Ischaemia–reperfusion injury activates the unfolded protein response to preserve cardiac functionROS accumulation, depletion of SR Ca2+ stores, and metabolic collapse together increase the abundance of unfolded proteins inside the ER lumen, activating the UPR to restore proteostasis. Activation of the IRE1α–Xbp1s branch of the UPR leads to GFAT expression, a key rate-limiting enzyme within the hexosamine biosynthetic pathway (HBP). Activation of the HBP promotes protein O-GlcNAcylation, which is cardioprotective in I–R injury.
